MNXR136717: 22alpha-hydroxy-5alpha-campestan-3-one,NADPH:oxygen oxidoreductase (C-23-hydroxylating)

Reaction: (22S,24R)-22-hydroxy-5alpha-ergostan-3-one (MNXM730419) = 3-dehydro-6-deoxoteasterone (MNXM732213)
Not balanced or not checked.
Compounds:
- (22S,24R)-22-hydroxy-5alpha-ergostan-3-one (MNXM730419; chebi:59411), C28H48O2, charge 0, SMILES CC(C)[C@H](C)C[C@H](O)[C@@H](C)[C@H]1CC[C@H]2[C@@H]3CC[C@H]4CC(=O)CC[C@]4(C)[C@H]3CC[C@]12C
- 3-dehydro-6-deoxoteasterone (MNXM732213; chebi:20710), C28H48O3, charge 0, SMILES CC(C)[C@H](C)[C@@H](O)[C@H](O)[C@@H](C)[C@H]1CC[C@H]2[C@@H]3CC[C@H]4CC(=O)CC[C@]4(C)[C@H]3CC[C@]12C
EC numbers: 1.14.13.112 (Transferred entry: 1.14.14.147)

The same reaction in each source database:
- ModelSEED rxn11687 (22alpha-hydroxy-5alpha-campestan-3-one,NADPH:oxygen oxidoreductase (C-23-hydroxylating); 3-epi-6-deoxocathasterone 23-monooxygenase; 3-epi-6-deoxocathasterone,NADPH:oxygen oxidoreductase (C-23-hydroxylating); CYP90C1; CYP90D1; R07791; R_R07791_c; cytochrome P450 90C1): 22alpha-Hydroxy-5alpha-campestan-3-one = 3-Dehydro-6-deoxoteasterone
- ModelSEED rxn31531 (R_R07791_c; 22alpha-hydroxy-5alpha-campestan-3-one,NADPH:oxygen oxidoreductase (C-23-hydroxylating); 3-epi-6-deoxocathasterone 23-monooxygenase; 3-epi-6-deoxocathasterone,NADPH:oxygen oxidoreductase (C-23-hydroxylating); CYP90C1; CYP90D1; cytochrome P450 90C1): 22alpha-Hydroxy-5alpha-campestan-3-one = 3-Dehydro-6-deoxoteasterone
